# ykkC-yxkD regulon

Organism: Bacillus clausii KSM-K16
Source: RegPrecise 3
Regulator type: RNA regulatory element
Size: 2 genes in 1 operons
Method: comparative genomics reconstruction; positions are relative to the first gene's start codon

Regulated operons:
Operon ykkC-ykkD
  Element: GCACAAATGCGCCTA... at -150 (score 80.9)
  ykkC (ABC3844): Quaternary ammonium compound-resistance protein sugE
  ykkD (ABC3843): Quaternary ammonium compound-resistance protein sugE

Biological process: Multidrug resistance
Regulator family: RF00442
Regulog: ykkC-yxkD - Bacillales
